Organism: Bartonella bacilliformis (strain ATCC 35685 / KC583 / Herrer 020/F12,63)

Member: D-alanine--D-alanine ligase, gene ddl (BARBAKC583_0944), UniProt A1UTC2, EC 6.3.2.4
  2 D-alanine + ATP = D-alanyl-D-alanine + ADP + phosphate + H(+) [RHEA:11224]
  Cofactors: Mg(2+), Mn(2+)
  Location: Cytoplasm
  Function: Cell wall formation.
  Evidence for the pathway: by sequence model
Member: Phospho-N-acetylmuramoyl-pentapeptide-transferase, gene mraY (BARBAKC583_0950), UniProt A1UTC8, EC 2.7.8.13
  UDP-N-acetyl-alpha-D-muramoyl-L-alanyl-gamma-D-glutamyl-meso-2,6-diaminopimeloyl-D-alanyl-D-alanine + di-trans,octa-cis-undecaprenyl phosphate = di-trans,octa-cis-undecaprenyl diphospho-N-acetyl-alpha-D-muramoyl-L-alanyl-D-glutamyl-meso-2,6-diaminopimeloyl-D-alanyl-D-alanine + UMP [RHEA:28386]
  Cofactors: Mg(2+)
  Location: Cell inner membrane; Multi-pass membrane protein
  Evidence for the pathway: by sequence model
Member: UDP-N-acetylenolpyruvoylglucosamine reductase, gene murB (BARBAKC583_0945), UniProt A1UTC3, EC 1.3.1.98
  UDP-N-acetyl-alpha-D-muramate + NADP(+) = UDP-N-acetyl-3-O-(1-carboxyvinyl)-alpha-D-glucosamine + NADPH + H(+) [RHEA:12248]
  Cofactors: FAD
  Location: Cytoplasm
  Evidence for the pathway: by sequence model
Member: UDP-N-acetylmuramate--L-alanine ligase, gene murC (BARBAKC583_0946), UniProt A1UTC4, EC 6.3.2.8
  UDP-N-acetyl-alpha-D-muramate + L-alanine + ATP = UDP-N-acetyl-alpha-D-muramoyl-L-alanine + ADP + phosphate + H(+) [RHEA:23372]
  Location: Cytoplasm
  Function: Cell wall formation.
  Evidence for the pathway: by sequence model
Member: UDP-N-acetylglucosamine--N-acetylmuramyl-(pentapeptide) pyrophosphoryl-undecaprenol N-acetylglucosamine transferase, gene murG (BARBAKC583_0947), UniProt A1UTC5, EC 2.4.1.227
  di-trans,octa-cis-undecaprenyl diphospho-N-acetyl-alpha-D-muramoyl-L-alanyl-D-glutamyl-meso-2,6-diaminopimeloyl-D-alanyl-D-alanine + UDP-N-acetyl-alpha-D-glucosamine = di-trans,octa-cis-undecaprenyl diphospho-[N-acetyl-alpha-D-glucosaminyl-(1->4)]-N-acetyl-alpha-D-muramoyl-L-alanyl-D-glutamyl-meso-2,6-diaminopimeloyl-D-alanyl-D-alanine + UDP + H(+) [RHEA:31227]
  Location: Cell inner membrane; Peripheral membrane protein; Cytoplasmic side
  Evidence for the pathway: by sequence model
Member: Glutamate racemase, gene murI (BARBAKC583_0827), UniProt A1UT12, EC 5.1.1.3
  L-glutamate = D-glutamate [RHEA:12813]
  Function: Provides the (R)-glutamate required for cell wall biosynthesis.
  Evidence for the pathway: by sequence model

Pathway: peptidoglycan biosynthesis (cell wall biogenesis) in Bartonella bacilliformis (strain ATCC 35685 / KC583 / Herrer 020/F12,63).
